TRAF6 mediated NF-kB activation

Organism: Gallus gallus
Source: Reactome R-GGA-1227892

Parent pathway: RLR (RIG-like receptor) mediated induction of IFN alpha/beta

TNF receptor associated factor (TRAF) protein family members are E3 ligases that have been implicated in various signal transduction pathways including RLR signaling and Toll-like receptors (TLRs) leading to activation of NFkB, MAPK and IRF family members [Oganesyan G et al 2006, Xia et al 2009, Sasai M et al 2010].
Although RLR-mediated signaling to NFkB and MAPK shares similarity with better-characterized TLR and TNF signaling pathways, many of the details need to be clarified. Thus, TGF-beta activated kinase 1(TAK1, also known as MAP3K7) - an essential mediator in TLR signaling downstream of TRAF6, was shown to associate with IPS-1 [Xu LG et al 2005]. However, there are conflicting reports on the role of TAK1 in RIG-1/IPS-1 mediated NFkB activation [Konno H et al 2009, Yoshida R et al 2008, Mikkelsen SS et al 2009].
Another MAP3K, MEKK1, has been reported to induce IKK and MAPK activation in RIG1 signaling pathway in response to dsRNA.[Yoshida R et al 2008].
Evidence (PubMed): 19224920, 16306936, 16153868, 19479062, 18984593, 20047764

Steps in order:

Reaction 1: TRAF6/or TRAF2 interacts with IPS-1
In mammals, the response to viral infection is mediated through direct and specific interaction between a TRAF-interaction motif (TIM) of IPS-1 and TRAFs, which can recruit other molecules into signaling complex [Ye H et al 2002, Xu LG et al 2005, Saha SK et al 2006, Konno H et al 2009]. IPS-1 harbors few distinct TIMs. One of the motifs is located at aa 143-PVQET-147 and binds both TRAF2 and TRAF3, while TRAF6 exclusively binds to aa 153-PGENSE-158 & 455-PEENEY-460 motifs. IPS-1 mediated response to viral infection in mammals requires:
TRAF6 to activate NFkB, MAPK and IRF7, but not IRF3.[Xu LG et al 2005, Yoshida R et al 2009, Konno H et al 2009].
TRAF3 to activate IRF3 and IRF7 [Saha SK et al 2006, Oganesyan G et al 2006].
TRAF2 to activate p38 MAPK and contribute to NFkB induction [Mikkelsen SS et al 2009, Xu LG et al 2005].
Predicted chicken TRAF2, TRAF3 and TRAF6 proteins show 75, 82 and 73% amino acid sequence identity to their human counterparts respectively. In this project we assume that chicken TRAF proteins function similar to mammalian TRAFs upon viral infection.
Equation: 2 TRAF6/TRAF2 [cytosol] + dsRNA:MDA5:IPS1 [mitochondrial outer membrane] -> dsRNA:MDA5:IPS1:TRAF6/TRAF2 [mitochondrial outer membrane]
Where:
  TRAF6/TRAF2 = any of TRAF6, TRAF2(1-527)
  dsRNA:MDA5:IPS1 = complex of viral dsRNA:MDA5, 2 MAVS (RCJMB04_11a3)
  viral dsRNA:MDA5 = complex of 2 MDA5, IBV dsRNA intermediate form
  dsRNA:MDA5:IPS1:TRAF6/TRAF2 = complex of 2 TRAF6/TRAF2, dsRNA:MDA5:IPS1
Evidence (PubMed): 19224920, 12140561, 21200404, 16306936, 16153868, 19479062, 18984593, 16858409
Follows, from another pathway: Activated MDA5 binds IPS-1 (in RLR (RIG-like receptor) mediated induction of IFN alpha/beta)
Followed by: step 2

Reaction 2: TRAF6/or TRAF2 ubiquitination within dsRNA:Mda5:Ips1:Traf6/ or Traf2 complex
TRAFs are E3 ubiquitin ligases that bind to an E2 - ubiquitin thioester and catalyse Lys63-ubquitination on the associated target proteins and possibly on themselves [Lamothe B et al 2007, Mao AP et al 201]. Although TRAF2 failed to interact with a number of E2 ligases related to Ubc13 and showed considerable difference in its RING domain structure from the known TRAF6 RING structure [Yin Q et al 2009], yet TRAF2 is believed to act as an E3 ubiquitin ligase. Sphingosine-1-phosphate (S1P), which is synthesized during inflammatory responces, was shown to bind to TRAF2 and stimulate TRAF2-mediated K63-linked polyubiquitination [Alvarez SE et al 2010; Napolitano G and Karin M 2010]
Equation: dsRNA:MDA5:IPS1:TRAF6/or TRAF2 [mitochondrial outer membrane] + 2 K63_polyubiquitin chain [cytosol] -> dsRNA:MDA5:IPS1:K63-linked pUb TRAF6 or TRAF2 [mitochondrial outer membrane]
Catalysed by: dsRNA:MDA5:IPS1:TRAF6/TRAF2 [mitochondrial outer membrane], ubiquitin-ubiquitin ligase activity (active unit: TRAF6/TRAF2)
Where:
  dsRNA:MDA5:IPS1:TRAF6/or TRAF2 = any of dsRNA:MDA5:IPS1:TRAF6, dsRNA:MDA5:IPS1:TRAF2
  dsRNA:MDA5:IPS1:TRAF6 = complex of 2 TRAF6, dsRNA:MDA5:IPS1
  dsRNA:MDA5:IPS1:TRAF2 = complex of 2 TRAF2(1-527), dsRNA:MDA5:IPS1
  dsRNA:MDA5:IPS1:K63-linked pUb TRAF6 or TRAF2 = any of dsRNA:MDA5:IPS1:K63-pUb-TRAF2, dsRNA:MDA5:IPS1:K63-pUb-TRAF6
  dsRNA:MDA5:IPS1:K63-pUb-TRAF2 = complex of dsRNA:MDA5:IPS1, 2 K63 -polyubiquitinated TRAF2
  K63 -polyubiquitinated TRAF2 = complex of K63-Ub-TRAF2, K63 polyubiquitin chain
  K63-Ub-TRAF2: with ubiquitinylated lysine
  dsRNA:MDA5:IPS1:K63-pUb-TRAF6 = complex of dsRNA:MDA5:IPS1, 2 K63 -polyubiquitinated TRAF6
  K63 -polyubiquitinated TRAF6 = complex of K63-Ub-TRAF6, K63 polyubiquitin chain
  K63-Ub-TRAF6: with ubiquitinylated lysine
Evidence (PubMed): 20876871, 20577214, 11057907, 20097753, 17135271, 19810754
Followed by: step 3

Reaction 3: MEKK1 binds TRAF6
Mammalian MEKK1 was reported to be involved to IPS-1/TRAF6 signaling pathway leading to NFkB activation, however the mechanism of virus-triggered MEKK1 activation remains unclear.
Predicted chicken MEKK1 shows 77% amino acid sequence identity to its human counterpart.
Equation: dsRNA:MDA5:IPS1:K63-linked pUb TRAF6 or TRAF2 [mitochondrial outer membrane] + 2 MEKK1 (MAP3K1) [cytosol] -> dsRNA:MDA5:IPS1:K63-pUb-TRAF6/or TRAF2:MEKK1 [mitochondrial outer membrane]
Where:
  dsRNA:MDA5:IPS1:K63-pUb-TRAF6/or TRAF2:MEKK1 = complex of dsRNA:MDA5:IPS1:K63-linked pUb TRAF6 or TRAF2, 2 MEKK1 (MAP3K1)
Evidence (PubMed): 9689078, 18984593
Followed by: step 4

Reaction 4: Phosphorylation of IKKs complex mediated by MEKK1
The IKKs - IkB kinase (IKK) complex serves as the master regulator for the activation of NF-kB by various stimuli. It contains two catalytic subunits, IKK alpha and IKK beta, and a regulatory subunit, IKKgamma/NEMO. The activation of IKK complex and the NFkB mediated antiviral response are dependent on the phosphorylation of IKK alpha/beta at its activation loop and the K63-linked ubiquitination of NEMO[Solt et al 2009; Li et al 2002]. NEMO ubiquitination by TRAF6 is required for optimal activation of IKKalpha/beta. This basic trimolecular complex is referred to as the IKK complex.
Each catalytic IKK subunit has an N-terminus kinase domain, a leucine zipper (LZ) motif, a helix-loop-helix (HLH) and a C-terminus NEMO binding domain (NBD). IKK catalytic subunits are dimerized through their LZ motifs.
IKK beta is the major IKK catalytic subunit for NF-kB activation. Phosphorylation in the activation loop of IKK beta requires Ser177 and Ser181 (data for human proteins) and thus activates the IKK kinase activity, leading to the IkB alpha phosphorylation and NF-kB activation.
Chicken IKK alpha and IKK beta showed 81% and 68% identity to the corresponding human IKK kinases (UniProtKB sequence data using NCBI BLASTP 2.2.20). Multiple sequence alignment of the proteins by ClustalW demonstrated that chicken IKK alpha serine residues 190 and 194 correspond to human Ser176 and Ser180, that are required for the activation. It is unclear what serine residues of chicken IKK beta are involved into the phosphorylation.
Chicken IKK gamma or NEMO is considered as avian lost.[Cormican et al 2009].
MEKK1 can activate both IKK-alpha and IKK-beta in vivo[Lee FS et al 1998]. IKKs are activated through phosphorylation of Ser-176 & Ser-180 in IKKA and Ser-177 & Ser-181 in IKKB in their activation loops, leading to the IkB alpha phosphorylation and NF-kB activation [Ling L et al 1998, Delhase M et al 1999, Kamata H et al 2002]
Equation: 2 ATP + IKKs_complex (Inhibitor of kappa B kinases) -> 2 ADP + activated IKKs complex
Takes place in: cytosol
Catalysed by: dsRNA:MDA5:IPS1:K63-pUb-TRAF6/or TRAF2:MEKK1 [mitochondrial outer membrane], protein serine/threonine kinase activity (active unit: MEKK1 (MAP3K1)) (EC 2.7.11.-)
Positive regulators: dsRNA:MDA5:IPS1:TRADD:FADD:RIP1:caspase8 or 10 dimer:IKKcomplex [mitochondrial outer membrane]
Where:
  IKKs_complex (Inhibitor of kappa B kinases) = complex of Inhibitor of NF kappa B kinase(IKKA)_subunit alpha (CHUK), IKBKB(IKK_beta) (RCJMB04_29g15)
  activated IKKs complex = complex of phospho_IKBKB(IKK_beta)_CHICK (RCJMB04_29g15), phospho IKBKA (IKK alpha)_CHICK (CHUK)
  phospho_IKBKB(IKK_beta)_CHICK (RCJMB04_29g15): with 2 x O-phospho-L-serine
  phospho IKBKA (IKK alpha)_CHICK (CHUK): with O-phospho-L-serine at 190, O-phospho-L-serine at 194
  dsRNA:MDA5:IPS1:TRADD:FADD:RIP1:caspase8 or 10 dimer:IKKcomplex = complex of dsRNA:MDA5:IPS1:TRADD:FADD:RIP1:procaspase 8 or 10 dimer, IKKs_complex (Inhibitor of kappa B kinases)
  dsRNA:MDA5:IPS1:TRADD:FADD:RIP1:procaspase 8 or 10 dimer = complex of procaspase 8/10 dimer, dsRNA:MDA5:IPS1:TRADD:FADD:RIP1
  procaspase 8/10 dimer = any of procaspase 10 dimer, procaspase 8 dimer
  procaspase 10 dimer = complex of 2 procaspase 10 (ENSGALP00000013506)
  procaspase 8 dimer = complex of 2 procaspase 8 (CASP8)
  dsRNA:MDA5:IPS1:TRADD:FADD:RIP1 = complex of 2 FADD (ENSGALP00000012326), 2 RIP1 (RIP-1), 2 TRADD, dsRNA:MDA5:IPS1
Evidence (PubMed): 9689078, 17332413, 17047224, 9520446, 12023051, 19539094, 10195894
Followed by: step 5

Reaction 5: activated IKKs phosphorylates IkB alpha causing the NFkB complex to dissociate from the phospho-IkB
The phosphorylation and ubiquitination of IkB kinase complex is mediated by two distinct pathways, either the classical or alternative pathway. In the classical NF-kB signaling pathway, the activated IKK complex, predominantly acting through IKK beta in an IKK gamma-dependent manner, catalyzes the phosphorylation of IkBs (at sites corresponding to Ser32 and Ser36 of human IkB-alpha or Ser19 and Ser22 of human IkB-beta), polyubiquitination (at sites corresponding to Lys21 and Lys22 of human IkB-alpha) and subsequent degradation by the 26S proteasome. The K-48 ubiquitination is mediated by the E2 ubiquitin ligases (or SCFs) formed by three subunits: Skp1, Cul A (Cdc53), and one of many F-box proteins.
Chicken IkB-alpha shows 71% identity to the human IkB alpha kinase. Multiple sequence alignment of the human and chicken IKB-alpha showed that chicken Ser36 and Ser40 correspond to human Ser32 and Ser 36 mentioned above.
There is insufficient data for chicken IkB beta to make a comparison with other species.
Equation: 2 ATP + IkB alpha : NFkB complex -> 2 ADP + phosphorylated IkB_alpha (NFKBIA) + NFkB complex(p50/p65)
Takes place in: cytosol
Catalysed by: activated IKKs complex, protein serine/threonine kinase activity (active unit: phospho_IKBKB(IKK_beta)_CHICK (RCJMB04_29g15)) (EC 2.7.11.-)
Where:
  IkB alpha : NFkB complex = complex of NFkB1_p50, IkB_alpha (NFKBIA), REL_A (RELA)
  phosphorylated IkB_alpha (NFKBIA): with O-phospho-L-serine at 36, O-phospho-L-serine at 40
  NFkB complex(p50/p65) = complex of NFkB1_p50, REL_A (RELA)
Evidence (PubMed): 17047224
Follows, from another pathway: Phosphorylation of IKKs complex by activated TAK1 (in TAK1 activates NFkB by phosphorylation and activation of IKKs complex); chicken RIP1 facilitates IKKs complex activation (in NFkB activation mediated by RIP1 complexed with activated TLR3); p-IRAK2- TRAF6 dissociates from the activated TRL7 or 21 (in NFkB and MAPK activation mediated by TRAF6 upon TLR7 or TLR21 stimulation)
Leads on, in another pathway, to: Released NFkB complex migrates to the nucleus and turns on transcription (in TAK1 activates NFkB by phosphorylation and activation of IKKs complex)

Participating genes (15): CASP8, CHUK, ENSGALP00000012326, ENSGALP00000013506, MAP3K1, MDA5, NFKB1, NFKBIA, RCJMB04_11a3, RCJMB04_29g15, RELA, RIP-1, TRADD, TRAF2, TRAF6